Pathway figure: Hypothetical biosynthetic pathway of some alkaloids from Maca
Paper: Progress on the Chemical Constituents Derived from Glucosinolates in Maca (Lepidium meyenii). Yan-Jie Huang, et al. Nat Prod Bioprospect. 2018 Dec;8(6):405-412. PMC6224809, F3
